Emerging insights into mesenchymal stem cells and exosome-based therapies for liver injury
Emerging insights into mesenchymal stem cells and exosome-based therapies for liver injury. Shaolong Yang, et al. Biomol Biomed. 2025 Aug 1;25(8). PMC12447735, F5

Comparing key signaling pathways, specifically PTEN/AKT in fibrosis
